MNXR206972: reaction in the MetaNetX namespace

Reaction: Oxidized thioredoxin + 2 H2O = Reduced thioredoxin + H2O2
Not balanced or not checked.

The same reaction in each source database:
- VMH THIORDXi: Hydrogen peroxide + Reduced thioredoxin => 2 Water + Oxidized thioredoxin
